mmu-miR-378d
Mus musculus, miRTarBase

Content: experimentally tested microRNA to target interactions; genes are those of the organism named

Repressed targets with strong evidence (1):
- Rsbn1 (rosbin, round spermatid basic protein 1): Luciferase reporter assay, Western blotting, qRT-PCR (site ACUGUCUCCUGACAGCCAGC); PMID 33760197
